Glutamate Metabolism in Escherichia coli O55:H7 str. CB9615
Subsystem of iG2583_1286, a genome-scale metabolic model of Escherichia coli O55:H7 str. CB9615. It holds 5 reactions and 8 genes.

1. Glutaminase (GLUNpp), EC 6.3.5.2, 4.3.3.6, 6.3.5.5, 1.4.7.1, 6.3.5.4, 3.5.1.2, 6.3.4.2, 1.4.1.13, 3.5.1.38
   L-Glutamine + H2O → L-Glutamate + Ammonium  (periplasm)
   Genes: ansB [G2583_3616]

2. Glutamine synthetase (GLNS), EC 6.3.1.2
   ATP + L-Glutamate + Ammonium → ADP + L-Glutamine + H+ + Phosphate  (cytosol)
   Genes: glnA [G2583_4670] or puuA [G2583_1644]

3. Glutaminase (GLUN), EC 6.3.5.2, 4.3.3.6, 6.3.5.5, 1.4.7.1, 6.3.5.4, 3.5.1.2, 6.3.4.2, 1.4.1.13, 3.5.1.38
   L-Glutamine + H2O → L-Glutamate + Ammonium  (cytosol)
   Genes: pabB [G2583_2260] or ybaS [G2583_0598] or yneH [G2583_1889]

4. Glutamate Decarboxylase (GLUDC), EC 4.1.1.15
   L-Glutamate + H+ → 4-Aminobutanoate + CO2  (cytosol)
   Genes: gadB [G2583_1856]

5. Glutamate dehydrogenase (NADP) (GLUDy), EC 1.4.1.13, 1.4.1.3, 1.4.1.4
   L-Glutamate + H2O + NADP+ ⇌ 2-Oxoglutarate + H+ + NADPH + Ammonium  (cytosol)
   Genes: gdhA [G2583_2207]